Reaction: guanosine(745) in 23S rRNA + S-adenosyl-L-methionine = N(1)-methylguanosine(745) in 23S rRNA + S-adenosyl-L-homocysteine
Not balanced or not checked.

The same reaction in each source database:
- Rhea: guanosine(745) in 23S rRNA + S-adenosyl-L-methionine = N(1)-methylguanosine(745) in 23S rRNA + S-adenosyl-L-homocysteine + H(+)

Names: 23S rRNA (guanine(745)-N(1))-methyltransferase
EC numbers: 2.1.1.187 (23S rRNA (guanine(745)-N(1))-methyltransferase)
Source identifiers: Rhea 42900
MetaNetX MNXR168237
